A KEGG ortholog group

Functional classification
- KEGG Orthology (KO) > Brite Hierarchies > Protein families: genetic information processing > Membrane trafficking
- Membrane trafficking > Endoplasmic reticulum (ER) - Golgi transport > Others > FXYD proteins

The ortholog described above: FXYD domain-containing ion transport regulator 7
KEGG ortholog K13364
Symbol: FXYD7

Genes in model organisms
- Homo sapiens (human): FXYD7
- Mus musculus (house mouse): Fxyd7
- Rattus norvegicus (rat): Fxyd7

Cross-references
- GO: 0017080

References
- Crambert G et al. FXYD7, mapping of functional sites involved in endoplasmic reticulum export, association with and regulation of Na,K-ATPase. J Biol Chem 279:30888-95 (2004) PMID:15133029
